Organism: Saccharomyces cerevisiae S288C
Location: Membrane; Multi-pass membrane protein
General function: Involved in transport
Specific function: Permease for leucine, valine and isoleucine. Also transports cysteine, methionine, phenyalanine, tyrosine and tryptophan

## Metabolites
L-Isoleucine; L-Cysteine; L-Tryptophan; L-Valine; L-Alanine; L-Phenylalanine; L-Methionine; L-Tyrosine; L-Leucine; hydron

## Gene Ontology
Component: intrinsic to membrane; integral to membrane; cell part; membrane; membrane part
Function: transporter activity; transmembrane transporter activity; active transmembrane transporter activity; amine transmembrane transporter activity; amino acid transmembrane transporter activity
Process: amine transport; amino acid transport; transmembrane transport; establishment of localization; transport

## References
PMID 7813418, PMID 7495881, PMID 10467005, PMID 10654085, PMID 14562106, PMID 16847258, PMID 17330950, PMID 17563356, PMID 18407956

Protein: Leu/Val/Ile amino-acid permease (BAP2, YBR068C, UniProt P38084); also called Branched-chain amino-acid permease 2